ModelSEED model template for Gram-positive bacteria, version 7. Each reaction is followed by the functional roles that bring it into a model.

L-Arginine <=> D-Arginine (rxn00406; conditional)
H2O + D-Arginine <=> Urea + D-Ornithine (rxn01779; conditional)
H2O + O2 + D-Ornithine => NH3 + H2O2 + 2-Oxo-5-aminovalerate (rxn01778; conditional)
Ornithine <=> D-Ornithine (rxn00472; conditional)
D-Ornithine <=> 2,4-Diaminopentanoate (rxn01780; conditional)
H2O + NAD + 2,4-Diaminopentanoate <=> NADH + NH3 + H+ + 2-Amino-4-oxopentanoate (rxn02930; conditional)
H2O + NADP + 2,4-Diaminopentanoate <=> NADPH + NH3 + H+ + 2-Amino-4-oxopentanoate (rxn02931; conditional)
H2O + O2 + D-Arginine => NH3 + H2O2 + 2-Oxo-5-guanidinopentanoate (rxn02091; conditional)

The pathway above is D-Arginine and D-ornithine metabolism.